MNXR170374: reaction in the MetaNetX namespace

Reaction: pentyl propanoate (MNXM129146) + NADP(+) (MNXM5) + H2O (WATER) = H(+) (MNXM1) + octan-3-one (MNXM36734) + O2 (MNXM735438) + NADPH (MNXM738702)
Mass and charge balanced.
Compounds:
- pentyl propanoate (MNXM129146; chebi:87373), C8H16O2, charge 0, SMILES CCCCCOC(=O)CC
- NADP(+) (MNXM5; chebi:58349), C21H25N7O17P3, charge -3, SMILES NC(=O)C1=CC=C[N+]([C@@H]2O[C@H](COP(=O)([O-])OP(=O)([O-])OC[C@H]3O[C@@H](N4C=NC5=C4N=CN=C5N)[C@H](OP(=O)([O-])[O-])[C@@H]3O)[C@@H](O)[C@H]2O)=C1
- H2O (WATER; mnx:WATER), H2O, charge 0, SMILES [H]O[H]
- H(+) (MNXM1; mnx:PROTON), H, charge 1, SMILES [H+]
- octan-3-one (MNXM36734; chebi:80946), C8H16O, charge 0, SMILES CCCCCC(=O)CC
- O2 (MNXM735438; chebi:15379), O2, charge 0, SMILES O=O
- NADPH (MNXM738702; chebi:57783), C21H26N7O17P3, charge -4, SMILES NC(=O)C1=CN([C@@H]2O[C@H](COP(=O)([O-])OP(=O)([O-])OC[C@H]3O[C@@H](N4C=NC5=C4N=CN=C5N)[C@H](OP(=O)([O-])[O-])[C@@H]3O)[C@@H](O)[C@H]2O)C=CC1

The same reaction in each source database:
- Rhea 54840: octan-3-one + NADPH + O2 + H(+) = pentyl propanoate + NADP(+) + H2O
